NET1
Organism: Homo sapiens
Identifier: Q7Z628
Protein name: Neuroepithelial cell-transforming gene 1 protein

Regulation collected from pathway and interaction resources:
1. DLG1 (MAGUK scaffold protein DLG1) activates NET1 [BioGRID, HINT, IntAct, Lit-BM-17, Wang; PMID 17938206, 19586902, 24550280, 30126976]
2. PAK1 (Serine/threonine-protein kinase PAK 1) inhibits (majority of sources) or activates NET1 [REACH, RLIMS-P, SIGNOR, Sparser, Wang, iPTMnet; PMID 15684429, 18509476]
3. PRKAA1 (5'-AMP-activated protein kinase catalytic subunit alpha-1) acts on NET1 [PhosphoSite, iPTMnet; PMID 26456332]
4. Signalling regulators without a cited paper, each activates NET1: TGFB1 [Wang]
5. AR (Androgen receptor) regulates transcription of NET1 [HTRIdb; PMID 20610535]
6. FOXP3 (Forkhead box protein P3) regulates transcription of NET1 [HTRIdb; PMID 20554955]
7. hsa-miR-22-3p targets the mRNA of NET1 [miRTarBase; PMID 25041463]
8. hsa-miR-340-5p targets the mRNA of NET1 [miRTarBase; PMID 33955315]
9. hsa-miR-505 targets the mRNA of NET1 [miRTarBase; PMID 33061457]
10. Phosphorylation at Ser100 by PRKAA1 [PhosphoSite]
11. Phosphorylation at Ser152 by PAK1 [REACH, RLIMS-P, SIGNOR, Sparser; PMID 15684429, 18509476]
12. Phosphorylation at Ser539 by PAK1 [SIGNOR; PMID 15684429]
13. Binding partners, no direction known: MAGI1 [BioGRID, HPRD; PMID 11350080, 20842623]; SCRIB [HINT, IntAct; PMID 24550280, 30126976]; SCRIB [HINT, IntAct; PMID 24550280, 30126976]

Intercellular roles and location: intracellular